When drug treatments bias genetic studies: Mediation and interaction
When drug treatments bias genetic studies: Mediation and interaction. Amand F. Schmidt, et al. PLoS One. 2019;14(8):e0221209. PMC6713387, F2

Nb. genetic (G) exposure, treatment (D), outcome phenotype (Y), environmental factors (U), and time t. Pathway labels are explained in the main text and appendix.
